biruloquinone biosynthetic gene cluster (FunBGCs FBGC00624)

Organism: Cladonia macilenta KoLRI003786
Core enzymes: NR-PKS

Genes, in cluster order
- brq1 (QWW20877.1; 670 aa, -): transcription factor Brq1
- brq2 (QWW20878.1; 452 aa, -): major facilitator superfamily transporter Brq2
- brq3 (QWW20879.1; 425 aa, -): methyltransferase Brq3
- brq4 (QWW20880.1; 430 aa, -): FAD-dependent monooxygenase Brq4
- brq5 (QWW20881.1; 2020 aa, +): polyketide synthase Brq5
- brq6 (QWW20882.1; 568 aa, +): major facilitator superfamily transporter Brq6

References: PMID 34065383, doi:10.3390/jof7050398